Reaction: 3'-hydroxyflavanone,[reduced NADPH---hemoprotein reductase]:oxygen oxidoreductase (5'-hydroxylating)
KEGG reaction R07370

Equation
3'-Hydroxyflavanone + [Reduced NADPH---hemoprotein reductase] + Oxygen <=> 3',5'-Dihydroxyflavanone + [Oxidized NADPH---hemoprotein reductase] + H2O

Compounds
* H2O (C00001, H2O)
* Oxygen (C00007, O2)
* [Reduced NADPH---hemoprotein reductase] (C03024)
* [Oxidized NADPH---hemoprotein reductase] (C03161)
* 3'-Hydroxyflavanone (C15204, C15H12O3)
* 3',5'-Dihydroxyflavanone (C15609, C15H12O4)

Substrate-product pairs
* 3'-Hydroxyflavanone / 3',5'-Dihydroxyflavanone (RC00490)

Enzymes
* flavanoid 3',5'-hydroxylase (EC 1.14.14.81)

Comment
* the second step of two-step reaction (see R10069, R07369+R07370)

Cross-references
* RHEA: 18800
